Oxidized-cytochromes-c2 (cpd27755) in ModelSEED biochemistry

formula C34H32FeN4O4R2S2, charge -1; SMILES *SC(C)C1=C(C)C2=[N+]3C1=Cc1c(C)c(CCC(=O)[O-])c4[n]1[Fe-]31[n]3c(c(C)c(C(C)S*)c3=C2)=CC2=[N+]1C(=C4)C(CCC(=O)[O-])=C2C

Synonyms: a ferricytochrome c2; an oxidized cytochrome c2

MetaCyc Oxidized-cytochromes-c2

Consumed in:
- NADPH + 2 Oxidized-cytochromes-c2 <=> NADP + H+ + 2 Reduced-cytochromes-c2 (rxn20265, EC 1.6.2.5)
- H2O + Methyl sulfide + 2 Oxidized-cytochromes-c2 <=> 2 H+ + DMSO + 2 Reduced-cytochromes-c2 (rxn25825, EC 1.8.2.4)
- H2O [outside] + Methyl sulfide [outside] + 2 Oxidized-cytochromes-c2 [inside] <=> 2 H+ [outside] + DMSO [outside] + 2 Reduced-cytochromes-c2 [inside] (rxn58703)
- e- [outside] + Oxidized-cytochromes-c2 [inside] <=> Reduced-cytochromes-c2 [inside] (rxn59198)